cytochrome b6-f complex

Organism: Arabidopsis thaliana

Reactions catalysed
2 plastoquinol + 4 Hydrogen Ion => 2 plastoquinone + 8 Hydrogen Ion + 4 Electron
4 plastocyanin + 4 Electron => 4 plastocyanin

Subunits
cytochrome b6 (petB). Cytochrome b6 is a component of the cytochrome b6-f complex.
cytochrome b6-f complex subunit 4 (petD, UniProt P56774). Cytochrome b6-f complex subunit 4 is a component of the cytochrome b6-f complex.
apocytochrome f (petA, UniProt P56771). Apocytochrome f is a component of the cytochrome b6-f complex.
cytochrome b6-f complex iron-sulfur subunit (petC, UniProt Q9ZR03), EC 1.10.9.1. Cytochrome b6-f complex iron-sulfur subunit is a component of the cytochrome b6-f complex and confers resistance to photo-oxidative damage.
cytochrome b6-f complex subunit 8 (petN). Cytochrome b6-f complex subunit 8 is a component of the cytochrome b6-f complex.
cytochrome b6-f complex subunit 5 (petG). Cytochrome b6-f complex subunit 5 is a component of the cytochrome b6-f complex and is required for the complex's assembly and stability.